Pathway figure: Illustration of mechanistic action of quercetin in L6 myotubes
Paper: Quercetin, a Lead Compound against Type 2 Diabetes Ameliorates Glucose Uptake via AMPK Pathway in Skeletal Muscle Cell Line. R. Dhanya, et al. Front Pharmacol. 2017;8:336. PMC5462925, FIGURE 5

Caption: Illustration of mechanistic action of quercetin in L6 myotubes. Quercetin pretreatment in L6 myotubes enhanced AMP to ATP ratio which resulted in a transient change in mitochondrial membrane potential. There was also an associated increase in intracellular calcium level, which resulted in the activation of AMPK and its downstream target P38MAPK. Akt was also upregulated pointing to the conclusion that quercetin follows AMPK pathway, and it overlaps with insulin signaling pathway.
